CFL1-HDAC8-HSPB6 complex
Homo sapiens, CORUM

Acetylation of Hsp20 is a post-translational modification that can affect human myometrial activity. HDAC8 is a non-nuclear lysine deacetylase (KDAC) that can interact with Hsp20 affecting its acetylation, and cofilin, forming a HDAC8/Hsp20/cofilin complex (PMID: 21803775).

Synonyms: HDAC8-Hsp20-cofilin complex
Functions: protein acetylation; cytoskeleton organization; actin cytoskeleton; deacetylase activity; heat shock protein binding; histone deacetylase binding; regulation of uterine smooth muscle contraction
Drugs: Trichostatin A actions arise by binding to two internal structural cavities common to all class I/II HDACs (PMID: 21803775).
Cell line: human female myometrial tissue
Purification: far western blotting; fluorescence technology; western blot
Reference: PMID 21803775

Subunits (3):
- CFL1 (cofilin 1): Cofilin-1
- HDAC8 (histone deacetylase 8): Histone deacetylase 8
- HSPB6 (heat shock protein family B (small) member 6): Heat shock protein beta-6
